MNXR147224: Phosphatidylcholine 2-acylhydrolase

Reaction: Lecithin + H2O = 2-Lysolecithin + Carboxylic acid
Not balanced or not checked.
Compounds:
- Lecithin (MNXM1107699; seedM:cpd11624), C10H18NO8P*2, charge 0, SMILES [*]C(=O)OCC(COP(=O)([O-])OCC[N+](C)(C)C)OC([*])=O
- H2O (WATER; mnx:WATER), H2O, charge 0, SMILES [H]O[H]
- 2-Lysolecithin (MNXM1108000; seedM:cpd02601), C9H19NO7P*, charge 0, SMILES [*]C(=O)OCC(O)COP(=O)([O-])OCC[N+](C)(C)C
- Carboxylic acid (MNXM739620; seedM:cpd00049), CHO2*, charge 0, SMILES [*]C(=O)O[H]
EC numbers: 3.1.1.4 (phospholipase A2)

The same reaction in each source database:
- ModelSEED rxn05965 (Phosphatidylcholine 2-acylhydrolase; R01313): H2O + Lecithin = Carboxylic acid + H+ + 2-Lysolecithin
